MNXR134364: Trihydroxypterocarpan dimethylallyltransferase

Reaction: diphosphate + glyceollin I = (6aS,11aS)-3,6a,9-trihydroxypterocarpan + dimethylallyl diphosphate
Not balanced or not checked.
Compounds:
- diphosphate (MNXM11; chebi:33019), HO7P2, charge -3, SMILES [H]OP(=O)([O-])OP(=O)([O-])[O-]
- glyceollin I (MNXM734168; chebi:16470), C20H18O5, charge 0, SMILES CC1(C)C=CC2=C(C=CC3=C2OC[C@@]2(O)C4=C(C=C(O)C=C4)O[C@@H]32)O1
- (6aS,11aS)-3,6a,9-trihydroxypterocarpan (MNXM1299; chebi:15649), C15H12O5, charge 0, SMILES OC1=CC2=C(C=C1)[C@@H]1OC3=C(C=CC(O)=C3)[C@]1(O)CO2
- dimethylallyl diphosphate (MNXM132; chebi:57623), C5H9O7P2, charge -3, SMILES CC(C)=CCOP(=O)([O-])OP(=O)([O-])[O-]
EC numbers: 2.5.1.36 (trihydroxypterocarpan dimethylallyltransferase)

The same reaction in each source database:
- ModelSEED rxn02471 (Trihydroxypterocarpan dimethylallyltransferase; 2.5.1.36-RXN.c; Glyceollin synthase): DMAPP + (-)-Glycinol = PPi + 3 H+ + Glyceollin
